# Diphenidol Drug Metabolism Action Pathway (SMP0143649)

Organism: Homo sapiens
Category: Metabolite Pathway / Drug Action

## Compounds and other labels in the diagram
Diphenidol